LU_INFLORESCENCE/SEEDLING_1_UP
Arabidopsis thaliana, PlantGSEA

Upregulated-tissue specific small RNA by Inflorescence/Seedling_1 (File 2 PubmedID:16141074)

Collection: Literature

Genes (464):
GATA14, DD11, AT1G48280, AT1G60720, AT1G59835, AT2G07777, AT2G16030, AT3G43420, AT5G36730, AT1G32220, RKF2, AT4G16230, AT4G21366, SUS2, AT3G28870, AT5G15420, AT4G20620, AT3G45460, AT5G27870, TET13, WRKY66, AT4G16765, AT2G20320, AT1G03010, AT1G25180,
AT3G57720, AT2G31215, AT3G46860, AT1G38790, CYP79A4P, AT4G39955, AT1G63150, AT3G43970, AT3G01345, LHCA4, AT5G39470, AT2G44140, QWRF8, AT2G04870, AT5G57580, DMT2, HAM3, AT2G06904, OFP9, SPPL4, AT3G42160, EFR, AT5G44990, AT5G28720, RK3,
ARF22, AT3G26870, TET5, ACP2, AT4G14500, AT4G05360, AT3G27990, AT3G14670, AT1G32010, ALB4, RABG1, AT5G28295, AT4G26350, AT1G18000, PR5K, CYP706A7, AT2G37810, RLP21, AT1G70650, CYP78A7, AT5G42430, AT2G34655, AT3G29763, CSLD6, AT3G45770,
AT2G24780, AT2G24870, AT5G47030, AT3G23310, AT5G38550, AT3G45480, AT1G50050, AT2G13450, AT5G54820, AT2G40440, AT2G16020, AT5G41500, AT4G32990, AT4G29200, HVA22D, ARF8, AT1G62590, AT3G16530, OFP7, AT1G23670, AT5G41765, AT5G03400, AT1G75980, AT4G09660, SUC9,
KU80, TLP5, AT1G77100, AT1G35710, AT2G13630, AT5G23840, AT1G43080, AT1G60730, AT3G43550, AT2G13720, RR21, AT3G32180, AT5G27730, AT5G54720, RHA1A, CXE12, AT5G36820, AT2G14870, AT1G43320, ARF12, AT2G27320, CRK38, AT4G34690, PRSL1, AT5G42635,
IRE1-1, PRA1.E, AT3G11300, AT2G04060, AT5G13200, AT4G26730, AT3G20160, AT5G24450, AT5G02980, AT5G18990, AT5G36900, HAM1, AT2G41830, AT5G22860, AT1G14580, AT3G58610, AT4G26870, AT2G13900, AT3G16970, AT5G02330, AT3G45910, AT5G51090, AT3G42060, AT5G39110, APD3,
AT1G51055, AT5G42420, AT5G37160, AT3G27980, AT5G55010, AT5G28920, AT5G50710, ATLP-1, AT5G28150, AT5G24220, AT5G35730, AT1G72900, AT3G31900, SPI, AT4G36460, AT5G05100, AT5G62110, AT5G35737, AT2G13150, EMB2820, AT2G04675, IDD4, MBD12, TPPE, AT5G36280,
AT3G46380, AT2G15460, MEE32, AT4G04650, AT3G32904, AT5G48190, AT2G08986, LAZ5, AT3G47675, AT5G32590, AT4G05250, AT4G11450, AT3G20030, YLS2, AT1G29960, AT4G22770, AT2G32140, AT5G14580, FRUCT5, STR16, AT5G47970, AT5G50290, BGLU13, AT2G15450, AT1G47370,
AT3G60300, APD1, AT2G20950, WNK8, AT2G44580, AT3G54730, CRK36, HB17, AT2G07698, SUC7, AT2G45780, AT5G24480, AT1G33850, AT2G12280, AT2G15470, AT3G28560, AT1G21940, CYCD1;1, AT1G15670, AT5G28010, AT1G36100, AT5G39230, AT2G39630, AT1G20400, NAC097,
AT2G01540, AT2G19410, AT5G03090, AT3G42550, AT4G08874, AT2G47020, NF-YC6, AT5G05130, AT3G29110, AT5G35830, LOX2, AT5G28550, AT3G44610, AT3G43150, AT5G58660, AT1G54640, AT5G50610, CHX18, CYCD5;1, AT3G32280, SWEET12, AT1G49680, AT5G18636, AT1G36675, HAM2,
AT1G27870, AT4G02180, RPF2, CHL, AT2G02835, AT5G28810, AT5G28910, AT2G01900, AT4G04730, AT2G33780, MEE23, AT5G62660, AT2G06555, AT2G01990, AT3G29080, AT4G02910, GH9B14, RAB7B, AXR4, PPME1, ADR1-L1, AT2G05752, AT2G13980, AT2G10608, COBL5,
AT1G35180, AT2G28600, AT4G34070, GAD2, SUC8, AT4G12545, AT3G50810, PAL4, AT2G13430, AT3G09510, AT1G25025, AT1G58602, AT3G28680, HPA1, AT1G23050, SPL7, AT1G69650, TRY, AT2G21100, MGH3, AT5G22960, AT1G35500, AT2G04845, AT3G30520, AT3G25727,
AT3G49070, AGL16, FAR1, AT5G25200, AT1G50350, AT3G26100, UKL2, AT4G13885, AT5G32613, AT5G48560, AT2G10550, AT1G30760, AT1G62920, AT1G44085, AT3G43500, AT5G06800, AT2G15340, PIT1, CYP702A6, GLP6, AT2G41920, MRD1, AT4G05523, RGF4, HSD2,
AT3G17400, AT5G54700, AT5G46660, TSC10B, AT1G28000, AT1G09245, BGAL15, AT3G60310, AT1G43090, AT3G59730, PATL1, FSD2, AT5G06670, AT1G44542, AT2G46810, AT1G42980, AT1G35420, AT1G21930, ARF20, AT4G02000, AT2G39440, AT1G18010, AT3G61320, AT5G29624, AT5G24990,
AT1G04140, AT2G07760, AT4G08990, AT5G64790, AT5G35300, AT4G16215, LHCA2, AGO3, XBAT32, ACC2, AT2G16490, CAX3, AT5G26290, AT1G59930, AT4G11700, AT3G28490, AT3G49020, ENT4, AT2G04070, UBC13, PEX19-2, AT3G06435, AT1G33010, AT3G25720, AT4G10890,
AT3G28810, AT2G19850, LHCB2.1, AT3G32160, AT1G67130, AT2G10965, AT3G18340, AT4G20920, AT5G23380, AT5G02340, AT2G07734, AT3G25855, AT1G34315, AT1G10400, AT5G48860, BNS, CYP714A2, AT5G28450, CYCP2;1, AT1G11370, AT3G13662, AT2G46460, AT2G05060, AT1G37000, AT1G34490,
RR19, ARF21, AT4G03740, AT2G10970, AT1G60095, AT1G16630, AT1G43100, RAD23C, AT4G18150, AT2G07120, MUM4, MIR172a, AT3G27680, AGO2, AT1G24851, AT1G35820, GH9B10, UK/UPRT1, MBD3, AT5G27140, SR34a, PUM15, CAB2, AT2G45380, FAAH,
AT2G22890, EMB3003, KCO2, AT1G35614, AT3G50400, AT4G13760, AT1G11590, AT2G02550, AT5G35610, AT2G32150, AT1G58025, AT2G40955, NF-YB3, AT1G51320, AT2G25260, AT4G15096, SAG24, AT1G31163, AT2G11015, AT3G29785, AT5G28660, CRK37, AT2G29810, OTLD1, AT1G33860,
AT2G34290, CYSD2, AT1G53640, AT1G69800, PNP-A, HKL3, AT1G25112, AT2G42340, CYP735A1, AT4G19270, AT1G51840, AT5G45920, AT1G11270, GSTZ2
